2,2-dichloro-1,1,1-trifluoroethane
Homo sapiens, Comparative Toxicogenomics Database, MeSH C067411

Interactions in context:
- CYP2B6 protein results in increased metabolism of 2,2-dichloro-1,1,1-trifluoroethane (PMID 11684365)
- CYP2C19 protein results in increased metabolism of 2,2-dichloro-1,1,1-trifluoroethane (PMID 11684365)
- CYP2E1 protein results in increased metabolism of 2,2-dichloro-1,1,1-trifluoroethane (PMID 11684365)
